# GltC regulon

Organism: Bacillus pumilus SAFR-032
Source: RegPrecise 3
Regulator type: Transcription factor
Regulation mode: activator
Size: 3 genes in 2 operons
Method: comparative genomics reconstruction; positions are relative to the first gene's start codon

Regulated operons:
- gltA-gltB. Sites: ATCTCAAAAAGAGAT at -132 (score 5.1); ATCTAAATTATATAT at -110 (score 5.3). Genes: gltA (BPUM_1814): Glutamate synthase [NADPH] large chain (EC 1.4.1.13); gltB (BPUM_1813): Glutamate synthase [NADPH] small chain (EC 1.4.1.13).
- gltC. Sites: ATATATAATTTAGAT at -58 (score 5.3); ATCTCTTTTTGAGAT at -36 (score 5.1). Genes: gltC (BPUM_1815): Transcription activator of glutamate synthase, LysR family.

Biological process: Glutamate metabolism
Effector: Glutamate; 2-oxoglutarate; RocG, glutamate dehydrogenase
Regulator family: LysR
Regulator locus tag: BPUM_1815
Regulog: GltC - Bacillales
